A KEGG ortholog group

Pathways
* Plant hormone signal transduction (map04075)

Functional classification
* KEGG Orthology (KO) > Brite Hierarchies > Protein families: genetic information processing > Ubiquitin system
* Ubiquitin system > Ubiquitin ligases (E3) > Multi subunit type E3 > SCF complex > Target recognizing subunit (F-box)

This ortholog is F-box protein GID2.
KEGG ortholog K14495
Symbol: GID2, SLY1

Genes in model organisms
* Arabidopsis thaliana (thale cress): SLY1
* Oryza sativa japonica (Japanese rice): GID2

References
* McGinnis KM et al. The Arabidopsis SLEEPY1 gene encodes a putative F-box subunit of an SCF E3 ubiquitin ligase. Plant Cell 15:1120-30 (2003) doi:10.1105/tpc.010827
* Gomi K et al. GID2, an F-box subunit of the SCF E3 complex, specifically interacts with phosphorylated SLR1 protein and regulates the gibberellin-dependent degradation of SLR1 in rice. Plant J 37:626-34 (2004) doi:10.1111/j.1365-313X.2003.01990.x
